Organism: Pseudomonas putida (strain W619)

Sub-pathway: glutathione from L-cysteine and L-glutamate
Step 1 of 2: Glutamate--cysteine ligase, gene gshA (PputW619_4969), UniProt B1JET4, EC 6.3.2.2
  L-cysteine + L-glutamate + ATP = gamma-L-glutamyl-L-cysteine + ADP + phosphate + H(+) [RHEA:13285]
  Evidence for the pathway: by sequence model

Pathway: glutathione biosynthesis (sulfur metabolism) in Pseudomonas putida (strain W619).
